# small nucleolar RNA SNORD118
KEGG ortholog K27110
Symbol: SNORD118

## Diseases
* Leukoencephalopathy, brain calcifications, and cysts (H02473)

## Functional classification
* KEGG Orthology (KO) > Brite Hierarchies > Protein families: genetic information processing > Ribosome biogenesis
* KEGG Orthology (KO) > Brite Hierarchies > RNA family > Non-coding RNAs
* Ribosome biogenesis > Related small nucleolar RNAs > Box C/D snoRNAs > SnoRNAs involved in processing reactions
* Non-coding RNAs > Small nucleolar RNA

## Genes in model organisms
* Homo sapiens (human): 124900197, 124900198, 124900257, 124900277, 124900291, 124900305, 124900318, 124900319, 124900356, 124900357, 124900358, 124900359, 124900406, 124900421, 124900517, 124900518, 124900551, 124900552, 124900566, SNORD118
* Mus musculus (house mouse): Snord118, Gm23182, Gm25369, Gm24208
* Rattus norvegicus (rat): Snord118

## References
* Dieci G et al. Eukaryotic snoRNAs: a paradigm for gene expression flexibility. Genomics 94:83-8 (2009) PMID:19446021
